The aerobic and anaerobic pathways of cobalamin synthesis
Crystal structure of putative CbiT from Methanocaldococcus jannaschii: an intermediate enzyme activity in cobalamin (vitamin B12) biosynthesis. Balasundaram Padmanabhan, et al. BMC Struct Biol. 2013;13:10-10. PMC3672029, Figure 1

The aerobic and anaerobic pathways of cobalamin synthesis. CobL in the aerobic pathway is colored red. CbiE and CbiT, which are equivalent to CobL, are colored blue and red with a boxed label, respectively, in the anaerobic pathway. The chemical structures of cobalt-precorrin-6B, 7 and 8, which are the substrates and products of CbiE and CbiT, are shown at the bottom of the figure.

Text mining of the figure suggests these Homo sapiens genes: COBL
